Relations of Homo sapiens HISLA in Comparative Toxicogenomics Database, through Pathway Commons

HISLA is affected by N,N-diethyl-m-toluamide [PMID 28991164]; benzo[a]pyrene [PMID 32234424]; birabresib [PMID 35486664]; butanal [PMID 26079696]; fipronil [PMID 28991164]; gold molecular entity [PMID 34973136]; propanal [PMID 26079696]; sodium arsenite [PMID 29301061].